Organism: Acinetobacter baumannii (strain ATCC 17978 / DSM 105126 / CIP 53.77 / LMG 1025 / NCDC KC755 / 5377)

Member: D-alanine--D-alanine ligase, gene ddl (A1S_3334), UniProt A3M9X9, EC 6.3.2.4
  2 D-alanine + ATP = D-alanyl-D-alanine + ADP + phosphate + H(+) [RHEA:11224]
  Cofactors: Mg(2+), Mn(2+)
  Location: Cytoplasm
  Evidence for the pathway: by sequence model
Member: Biosynthetic peptidoglycan transglycosylase, gene mtgA (A1S_0989), UniProt A3M3C7, EC 2.4.99.28
  [GlcNAc-(1->4)-Mur2Ac(oyl-L-Ala-gamma-D-Glu-L-Lys-D-Ala-D-Ala)](n)-di-trans,octa-cis-undecaprenyl diphosphate + beta-D-GlcNAc-(1->4)-Mur2Ac(oyl-L-Ala-gamma-D-Glu-L-Lys-D-Ala-D-Ala)-di-trans,octa-cis-undecaprenyl diphosphate = [GlcNAc-(1->4)-Mur2Ac(oyl-L-Ala-gamma-D-Glu-L-Lys-D-Ala-D-Ala)](n+1)-di-trans,octa-cis-undecaprenyl diphosphate + di-trans,octa-cis-undecaprenyl diphosphate + H(+) [RHEA:23708]
  Location: Cell inner membrane; Single-pass membrane protein
  Evidence for the pathway: by sequence model
Member: UDP-N-acetylmuramate--L-alanine ligase, gene murC (A1S_3335), UniProt A3M9Y0, EC 6.3.2.8
  UDP-N-acetyl-alpha-D-muramate + L-alanine + ATP = UDP-N-acetyl-alpha-D-muramoyl-L-alanine + ADP + phosphate + H(+) [RHEA:23372]
  Location: Cytoplasm
  Evidence for the pathway: by sequence model
Member: UDP-N-acetylmuramoylalanine--D-glutamate ligase, gene murD (A1S_0245), UniProt A3M1C6, EC 6.3.2.9
  UDP-N-acetyl-alpha-D-muramoyl-L-alanine + D-glutamate + ATP = UDP-N-acetyl-alpha-D-muramoyl-L-alanyl-D-glutamate + ADP + phosphate + H(+) [RHEA:16429]
  Location: Cytoplasm
  Function: Cell wall formation. Catalyzes the addition of glutamate to the nucleotide precursor UDP-N-acetylmuramoyl-L-alanine (UMA).
  Evidence for the pathway: by sequence model
Member: UDP-N-acetylglucosamine--N-acetylmuramyl-(pentapeptide) pyrophosphoryl-undecaprenol N-acetylglucosamine transferase, gene murG (A1S_3336), UniProt A3M9Y1, EC 2.4.1.227
  di-trans,octa-cis-undecaprenyl diphospho-N-acetyl-alpha-D-muramoyl-L-alanyl-D-glutamyl-meso-2,6-diaminopimeloyl-D-alanyl-D-alanine + UDP-N-acetyl-alpha-D-glucosamine = di-trans,octa-cis-undecaprenyl diphospho-[N-acetyl-alpha-D-glucosaminyl-(1->4)]-N-acetyl-alpha-D-muramoyl-L-alanyl-D-glutamyl-meso-2,6-diaminopimeloyl-D-alanyl-D-alanine + UDP + H(+) [RHEA:31227]
  Location: Cell inner membrane; Peripheral membrane protein; Cytoplasmic side
  Evidence for the pathway: by sequence model

Pathway: peptidoglycan biosynthesis (cell wall biogenesis) in Acinetobacter baumannii (strain ATCC 17978 / DSM 105126 / CIP 53.77 / LMG 1025 / NCDC KC755 / 5377).
